MNXR136680: RXN-7593.c

Reaction: 3-(4-oxo-4,5-dihydro-1H-imidazol-5-yl)propanoic acid (MNXM1372141) + O2 (MNXM735438) + H2O (WATER) = formate (MNXM39) + 4-oxoglutaramate (MNXM4374) + NH4(+) (MNXM729302)
Not balanced or not checked.

The same reaction in each source database:
- ModelSEED rxn11487 (RXN-7593.c): H2O + O2 + 2 H+ + 4-Imidazolone-5-propanoate = NH3 + Formate + 4-Oxoglutaramate
